4-hydroxy-equilenin
Homo sapiens, Comparative Toxicogenomics Database, MeSH C065250

4-hydroxy-equilenin results in decreased expression of mRNA:
- ACOX1, ARG2, BRCA1, CHAF1B, CYP24A1, ETFB, GRM5, GSTM2, HNMT, MRPS12, MT2A, MTOR, MVK, MYC, NUCLEOLIN, NNAT, PECAM1, PFN1, PLCG2, PLOD1, PRDX1, PSMD4, RAB4B, SERPINB6, SREBF2, TAF12, TP53, VPS72 (PMID 15135645)

4-hydroxy-equilenin results in increased expression of mRNA:
- CD48, CD83, CDH3, FOXA3, FOXO1, FTH1, FXYD3, GAA, IGKC, PABPC1, RPL21, RPL23A, RPL32, RPL37A, RPS27, RPS4X, S100A11, SULT1E1, TIMP3, TXN (PMID 15135645)
- PGR, TFF1, TGFA (PMID 20540524)

4-hydroxy-equilenin results in increased activity of protein:
- ESR1 (PMID 19158089)

Interactions in context:
- 4-hydroxy-equilenin binds to and results in increased activity of AHR protein (PMID 20540524)
- 4-hydroxy-equilenin binds to and results in increased activity of ESR1 protein (PMID 20540524)
- [4-hydroxy-equilenin results in increased activity of ESR1 protein] promotes the reaction [ESR1 protein binds to TFF1 promoter] (PMID 20540524)
- ESR1 protein results in increased susceptibility to 4-hydroxy-equilenin (PMID 19158089)
- Fulvestrant inhibits the reaction [4-hydroxy-equilenin results in increased expression of PGR mRNA] (PMID 20540524)
- Fulvestrant inhibits the reaction [4-hydroxy-equilenin results in increased expression of TFF1 mRNA] (PMID 20540524)
- Fulvestrant inhibits the reaction [4-hydroxy-equilenin results in increased expression of TGFA mRNA] (PMID 20540524)
